Possible Homo sapiens genes, matched automatically to the figure's text: MAPK1, ESR1, TP63

Caption: ERα and ERK2 up-regulate hsa-miR-196a2* upon cell treatment with E2, resulting in the down-regulation of TP63, with consequent decrease in cell proliferation. Although E2-ERα, in collaboration with ERK2, is overall pro-proliferative in ERα-positive breast cancer cells, this model, based upon our findings, reveals that E2-ERα-ERK2 does regulate a pathway that has a net antiproliferative and tumor-suppressive effect. Potential modulation of this hsa-miR-196a2*-TP63 circuit might be capable of reducing the growth stimulatory actions of estrogens in ERα-positive breast cancer. Our findings also suggest that enhancement of this axis in ERα-negative breast cancers by alteration in miR-196a2* expression might also suppress cancer cell invasiveness and the aggressiveness of these breast cancers in a manner independent of ERα.
Paper: A MicroRNA196a2* and TP63 Circuit Regulated by Estrogen Receptor-α and ERK2 that Controls Breast Cancer Proliferation and Invasiveness Properties. Kyuri Kim, et al. Horm Cancer. ;4(2):78-91. PMC3581735, F8
Pathway figure: A MicroRNA196a2* and TP63 Circuit Regulated by Estrogen ReceptorA and ERK2 that Controls Breast Cancer Proliferation and Invasiveness Properties
